EC 3.4.22.56: caspase-3 (BRENDA) (part 11 of 13)
Reaction: strict requirement for an Asp residue at positions P1 and P4. It has a preferred cleavage sequence of Asp-Xaa-Xaa-Asp-/- with a hydrophobic amino-acid residue at P2 and a hydrophilic amino-acid residue at P3, although Val or Ala are also accepted at this position

Source tissue (continued):
- brain (geldanamycin inhibits hemorrhage-induced increases in caspase-3 activity); Mus musculus [Kiang 2007]
- brain (senescence-accelerated prone mice 8 and senescence-accelerated resistant mice 1 show a drop in age-related proteolytic activity of caspase-3, overview); Mus musculus [Caballero 2009]
- breast cancer cell; Homo sapiens [Cheah 2009, Cao 2009, Arisan 2009]
- breast cancer cell (a breast cancer Dox resistant MCF-7/Dox cell line); Homo sapiens [Azab 2009]
- C-10 cell; Homo sapiens [Anathy 2009]
- C2C12 cell; Mus musculus [Wang 2010b]
- cardiomyocyte; Mus musculus [Andersen 2009]
- carotid artery (arteriosclerotic carotid artery); Homo sapiens [Schlittenhardt 2005]
- cell culture; Rattus norvegicus [Mustonen 2009]
- cell culture (priary neuronal cell culture derived from cerebral cortex of fetal rats); Rattus norvegicus [Shimmyo 2008]
- cerebellum; Mus musculus [Han 2002]
- cerebral cortex; Rattus norvegicus [Shimmyo 2008]
- CHO cell; Cricetulus griseus [Dorai 2009]
- chondrocyte; Homo sapiens [Lee 2000]
- chondrocyte (induction of apoptosis with mitomycin-c in presence or absence of general caspase inhibitor benzoyl-Val-Ala-Asp-fluoromethylketone. Benzoyl-Val-Ala-Asp-fluoromethylketone prevents mitomycin-c-induced cell death. In contrast, specific inhibition of enzyme or caspase-7 in presence of mitomycin-c induces necrotic-like or paraptotic-like morphological changes but does not prevent cell death); Canis lupus familiaris [Clements 2005]
- chronic lymphocytic leukemia cell; Homo sapiens [Bairey 2009]
- colonic adenocarcinoma cell (mucosal); Mus musculus [Bogazzi 2009]
- commercial preparation (procaspase-3 and cleaved caspase-3); Homo sapiens [Arisan 2009]
- commercial preparation (recombinant caspase-3); Homo sapiens [Valanne 2008]
- commercial preparation (recombinant enzyme); Homo sapiens [Sakai 2008, Anathy 2009]
- Daltons lymphoma ascites; Mus musculus [Bhutia 2009]
- Daltons lymphoma ascites cell; Mus musculus [Harikumar 2009]
- Daltons lymphoma cell; Mus musculus [Bhutia 2009]
- DU-145 cell; Homo sapiens [Song 2008]
- embryo (caspase-3 activity is significantly higher in slow developing embryos in comparison with fast cleavers, but is not related to embryo morphology. Caspase activity is significantly higher in embryos derived from growing oocytes compared with those of fully grown oocytes at 45, 80, and 117 hours post-insemination); Bos taurus [Vandaele 2007]
- embryo (present in early embryos up to the 1000-cell stage as a maternal factor, and is then expressed throughout the body after the gastrula stage by zygotic expression); Danio rerio [Yabu 2001]
- embryo sensory neurons; Mus musculus [Mukasa 1997]
- endometrioid carcinoma cell; Homo sapiens [Chan 2009]
- endothelial cell; Homo sapiens [Rössig 1999]
- endothelial progenitor cell; Homo sapiens [Alam 2009]
- epithelial carcinoma cell; Homo sapiens [Azuma 2009]
- epithelial cell; Homo sapiens [Meier 2008, Anathy 2009]
- epithelial cell (active cleaved caspase-3 in epithelial cells of the intestine, quantitative immunohistochemical staining, overview); Homo sapiens [Epple 2009]
- epithelial cell (epithelial acinar cells); Mus musculus [Calafat 2009]
- fibroblast; Rattus norvegicus [Gottlob 1998]
- fibroblast (embryonic); Mus musculus [Barry 2009, Kim 2008]
- follicular lymphoma cell; Homo sapiens [Arisan 2009]
- forebrain; Rattus norvegicus [Danielisova 2009]
- ganglion (retinal); Rattus norvegicus [Goebel 2009]
- gastric mucosa; Rattus norvegicus [Fouad 2010]
- gill; Larimichthys crocea, Macrobrachium nipponense [Li 2011, Sun 2017]
- glioblastoma multiforme cell (overexpressing Bcl2-Like12 nuclear and cytoplasmic oncoprotein); Homo sapiens [Stegh 2008]
- goblet cell (main localization in the jejunum); Mus musculus [Johnke 2009]
- granulocyte; Homo sapiens [van Raam 2008]
- granulosa cell (procaspase-3 level is elevated 2fold to 5fold in preovulatory, compared to prehierarchal follicle granulosa cells); Gallus gallus [Johnson 2000]
- HaCaT cell; Homo sapiens [Hsiao 2009]
- heart; Mus musculus, Larimichthys crocea, Macrobrachium nipponense [van de Craen 1997, Li 2011, Wang 2010b, Sun 2017]
- heart (geldanamycin inhibits hemorrhage-induced increases in caspase-3 activity); Mus musculus [Kiang 2007]
- HEC-1-A cell (endometrial carcinoma cell line); Homo sapiens [Chan 2009]
- HEC-1-B cell (endometrial carcinoma cell line); Homo sapiens [Chan 2009]
- HEK-293 cell; Homo sapiens [Roy 1997, Deveraux 1998, Chang 2009]
- HEK-293A cell; Homo sapiens [Denault 2007]
- HeLa cell; Homo sapiens [Lu 2007, Butkinaree 2008, Shen 2008, Azuma 2009, Chang 2009, Wu 2011, Edelmann 2011, Nakatsumi 2010, Vickers 2014, Vickers 2013]
- HeLa cell (generation of enzyme from latent proenzyme dimer upon induction of apoptosis); Homo sapiens [Tawa 2006]
- HeLa-S3 cell; Homo sapiens [Marissen 1998]
- hemocyte; Crassostrea gigas, Macrobrachium nipponense [Xu 2016, Sun 2017]
- HEP-3B cell; Homo sapiens [Glazer 2010]
- Hep-G2 cell; Homo sapiens [Bondarava 2009, Fan 2010, Du 2012]
- hepatocyte; Mus musculus, Homo sapiens, Rattus norvegicus [Jin 2009, Guerleyen 2009]
- hepatoma cell; Rattus norvegicus, Homo sapiens [Gottlob 1998, Glazer 2010, Lin 2017]
- hepatopancreas; Macrobrachium nipponense [Sun 2017]
- hippocampus; Rattus norvegicus [Teschendorf 2008]
- hippocampus (CA1 region); Rattus norvegicus [Danielisova 2009]
- HK-2 cell (emodin induces apoptosis through caspase 3-dependent pathway in HK-2 cells); Homo sapiens [Wang 2007]
- HL-60 cell; Homo sapiens [Huang 2008b, Frydrych 2008, Azuma 2009]
- HL-60 cell (promyelocytic cell); Homo sapiens [Decker 2000]
- HOSE 11-12 cell (ovarian epithelial cell line); Homo sapiens [Chan 2009]
- HOSE 17-1 cell (ovarian epithelial cell line); Homo sapiens [Chan 2009]
- HOSE 6-3 cell (ovarian epithelial cell line); Homo sapiens [Chan 2009]
- HSC-2 cell (a oral squamous cell carcinoma cell line); Homo sapiens [Ideo 2009]
- HSC-4 cell (a oral squamous cell carcinoma cell line); Homo sapiens [Ideo 2009]
- HT-1080 cell; Homo sapiens [Kuboki 2015]
- HT-22 cell (hippocampal cell line, during glutamate-induced apoptotic cell death, glutamate induces activation of calpain, and translocation of mitochondrial apoptosis inducing factor AIF to cytosol and nuclei. Enzyme is not involved); Mus musculus [Zhang 2006]
- HT-29 cell; Homo sapiens [Dia 2010, Bagchi 2010]
- HUVEC cell; Homo sapiens [Rössig 1999]
- insulinoma cell; Homo sapiens [Cheng 2009]
- intestine; Homo sapiens, Larimichthys crocea, Macrobrachium nipponense [Epple 2009, Li 2011, Sun 2017]
- J-774A.1 cell; Mus musculus [Jin 2009]
- jejunum (geldanamycin inhibits hemorrhage-induced increases in caspase-3 activity); Mus musculus [Kiang 2007]
- jejunum (immunohistochemical determination of active caspases); Mus musculus [Johnke 2009]
- JURKAT cell; Homo sapiens [Zhivotovsky 1999, Lee 2000, Rheaume 1997, Schlegel 1996, Wang 2005, Weng 2005, Cen 2008, Butkinaree 2008, Coiras 2008, Edelmann 2011, Nakatsumi 2010]
- JURKAT cell (Fas stimulated); Homo sapiens [Hirata 1998]
- JURKAT cell ethanol enhances caspase-3-dependent apoptotic death; Homo sapiens [Hote 2007]
- KB cell; Homo sapiens [Chen 2009b]
- keratinocyte; Homo sapiens [Hsiao 2009]
- kidney; Mus musculus, Rattus norvegicus, Larimichthys crocea [van de Craen 1997, Chok 2010, Li 2011]
- kidney (geldanamycin inhibits hemorrhage-induced increases in caspase-3 activity); Mus musculus [Kiang 2007]
- kidney (renal tubule); Homo sapiens [Meier 2008]
- leaf; Solanum tuberosum [Fernandez 2015]
- lens epithelium (the active caspase-3 expression is higher in the anterior pole of the lens); Rattus norvegicus [Talebizadeh 2015]
- leukemia cell (chronic lymphocytic); Homo sapiens [Bairey 2009]
- Leydig cell tumor cell; Mus musculus [Jen 2009]
- liver; Mus musculus, Rattus norvegicus, Larimichthys crocea [van de Craen 1997, Aghazadeh 2011, Li 2011]
- liver (the caspase-3 activity is about 2.4, 3.3, and 4.7fold higher in hepatitis C virus noncirrhosis, nonalcoholic fatty liver disease, and HCV cirrhosis cohorts, respectively, compared to healthy volunteers); Homo sapiens [Schrieber 2008]
- lung; Mus musculus, Canis lupus familiaris, Homo sapiens [van de Craen 1997, Sano 2004, Anathy 2009, Delloye-Bourgeois 2009]
- lung (geldanamycin inhibits hemorrhage-induced increases in caspase-3 activity); Mus musculus [Kiang 2007]
- lung cancer cell; Homo sapiens [Kim 2008]
- lymph node; Canis lupus familiaris [Sano 2004]
- lymph node (inguinal lymph node, ILN cell); Rattus norvegicus [Camelo 2009]
- lymphocyte; Homo sapiens [Rheaume 1997]
- lymphoma cell; Homo sapiens [Kuboki 2015]
- M14 cell; Homo sapiens [Chen 2009a]
- MA-10 cell; Mus musculus [Jen 2009]
- MA-104 cell; Homo sapiens [Bagchi 2010]
- macrophage (from arteriosclerotic carotid artery, presence of proapoptotic markers such as enzyme, poly(ADP-ribose) polymerase, apoptosis-inducing factor, c-Jun/AP-1, and proinflammatory markers such as macrophage migration inhibitory factor and cyclooxygenase-2. Colocalization of proapoptic markers and proinflammatory markers and oxidized low-density lipoproteins); Homo sapiens [Schlittenhardt 2005]
- macrophage (inactive 32000 Da proform of caspase-3 is basally expressed in macrophages, virus infection induces the cleavage of procaspase into the mature 17000 Da form); Homo sapiens [Pirhonen 2001]
- macrophage (leukaemia myeloid); Homo sapiens [Casely-Hayford 2009]
- macrophage (peritoneal); Mus musculus, Homo sapiens [Jin 2009]
- mammary carcinoma cell; Rattus norvegicus [Jiang 2009]
- mammary gland; Rattus norvegicus [Jiang 2009]
- MCF-7 cell; Homo sapiens [Song 2008, Cao 2009, Azab 2009, Arisan 2009, Vickers 2014]
- MDA-MB-231 cell; Homo sapiens [Arisan 2009]
- MDA-MB-231 cell (invasive breast cancer cell line); Homo sapiens [Cheah 2009]
- melanoma cell; Mus musculus [Bae 2009]
- melanoma cell (expression patterns of the major caspases, CASP3, 6, 7, 8, 9, and 10, and inhibitor of apoptosis proteins, survivin, CIAP1, CIAP2, XIAP, and livin, overview); Homo sapiens [Chen 2009a]
- microglia; Rattus norvegicus [Kalm 2009]
- MN9D cell; Homo sapiens [Yun 2014]
- MOLT-4 cell; Homo sapiens [Perry 1997]
- monocyte; Homo sapiens [Voss 2007]
- mucosa; Rattus norvegicus [Mustonen 2009]
- mucosal melanoma cell (expression patterns of the major caspases, CASP3, 6, 7, 8, 9, and 10, and inhibitor of apoptosis proteins, survivin, CIAP1, CIAP2, XIAP, and livin, overview); Homo sapiens [Chen 2009a]
- muscle; Larimichthys crocea, Macrobrachium nipponense [Li 2011, Sun 2017]
- muscle fibre; Mus musculus [Dick 2015]
- myoblast; Mus musculus [Wang 2010b]

References:
[Zhivotovsky 1999] Zhivotovsky, B.; Samali, A.; Gahm, A.; Orrenius, S. Caspases: their intracellular localization and translocation during apoptosis (1999), Cell Death Differ., 6, 644-651.
[van de Craen 1997] van de Craen, M.; Vandenabeele, P.; Declercq, W.; van den Brande, I.; van Loo, G.; Molemans, F.; Schotte, P.; van Criekinge, W.; Beyaert, R.; Fiers, W. Characterization of seven murine caspase family members (1997), FEBS Lett., 403, 61-69.
[Hirata 1998] Hirata, H.; Takahashi, A.; Kobayashi, S.; Yonehara, S.; Sawai, H.; Okazaki, T.; Yamamoto, K.; Sasada, M. Caspases are activated in a branched protease cascade and control didtinct downstream processes in fas-induced apoptosis (1998), J. Exp. Med., 187, 587-600.
[Lee 2000] Lee, D.; Long, S.A.; Adams, J.L.; Chan, G.; et al. Potent and selective nonpeptide inhibitors of caspases 3 and 7 inhibit apoptosis and maintain cell functionality (2000), J. Biol. Chem., 275, 16007-16014.
[Mukasa 1997] Mukasa, T.; Urase, K.; Momoi, M.Y.; Kimura, I.; Momoi, T. Specific expression of CPP32 in sensory neurons of mouse embryos and activation of CPP32 in the apoptosis induced by a withdrawal of NGF (1997), Biochem. Biophys. Res. Commun., 231, 770-774.
[Decker 2000] Decker, P.; Isenberg, D.; Muller, S. Inhibition of caspase-3-mediated poly(ADP-ribose) polymerase (PARP) apoptotic cleavage by human PARP autoantibodies and effect on cells undergoing apoptosis (2000), J. Biol. Chem., 275, 9043-9046.
[Gottlob 1998] Gottlob, K.; Fulco, M.; Levrero, M.; Graessmann, A. The hepatitis B virus HBx protein inhibits caspase 3 activity (1998), J. Biol. Chem., 273, 33347-33353.
[Han 2002] Han, B.H.; Xu, D.; Choi, J.; Han, Y.; Xanthoudakis, S.; Roy, S.; Tam, J.; Vaillancourt, J.; Colucci, J.; Siman, R.; Giroux, A.; Robertson, G.S.; Zamboni, R.; Nicholson, D.W.; Holtzman, D.M. Selective, reversible caspase-3 inhibitor is neuroprotective and reveals distinct pathways of cell death after neonatal hypoxic-ischemic brain injury (2002), J. Biol. Chem., 277, 30128-30136.
[Marissen 1998] Marissen, W.E.; Lloyd, R.E. Eukaryotic translation initiation factor 4G is targeted for proteolytic cleavage by caspase 3 during inhibition of translation in apoptotic cells (1998), Mol. Cell. Biol., 18, 7565-7574.
[Rheaume 1997] Rheaume, E.; Cohen, L.Y.; Uhlmann, F.; Lazure, C.; Alam, A.; Hurwitz, J.; Sekaly, R.P.; Denis, F. The large subunit of replication factor C is a substrate for caspase-3 in vitro and is cleaved by a caspase-3-like protease during Fas-mediated apoptosis (1997), EMBO J., 16, 6346-6354.
[Rössig 1999] Rössig, L.; Fichtlscherer, B.; Breitschopf, K.; Haendeler, J.; Zeiher, A.M.; Mulsch, A.; Dimmeler, S. Nitric oxide inhibits caspase-3 by S-nitrosation in vivo (1999), J. Biol. Chem., 274, 6823-6826.
[Schlegel 1996] Schlegel, J.; Peters, I.; Orrenius, S.; Miller, D.K.; Thornberry, N.A.; Yamin, T.T.; Nicholson, D.W. CPP32/apopain is a key interleukin 1beta converting enzyme-like protease involved in Fas-mediated apoptosis (1996), J. Biol. Chem., 271, 1841-1844.
[Roy 1997] Roy, N.; Deveraux, Q.L.; Takahashi, R.; Salvesen, G.S.; Reed, J.C. The c-IAP-1 and c-IAP-2 proteins are direct inhibitors of specific caspases (1997), EMBO J., 16, 6914-6925.
[Yabu 2001] Yabu, T.; Kishi, S.; Okazaki, T.; Yamashita, M. Characterization of zebrafish caspase-3 and induction of apoptosis through ceramide generation in fish fathead minnow tailbud cells and zebrafish embryo (2001), Biochem. J., 360, 39-47.
[Perry 1997] Perry, D.K.; Smyth, M.J.; Stennicke, H.R.; Salvesen, G.S.; Duriez, P.; Poirier, G.G.; Hannun, Y.A. Zinc is a potent inhibitor of the apoptotic protease, caspase-3. A novel target for zinc in the inhibition of apoptosis (1997), J. Biol. Chem., 272, 18530-18533.
[Deveraux 1998] Deveraux, Q.L.; Roy, N.; Stennicke, H.R.; Van Arsdale, T.; Zhou, Q.; Srinivasula, S.M.; Alnemri, E.S.; Salvesen, G.S.; Reed, J.C. IAPs block apoptotic events induced by caspase-8 and cytochrome c by direct inhibition of distinct caspases (1998), EMBO J., 17, 2215-2223.
[Johnson 2000] Johnson, A.L.; Bridgeham, J.T. Caspase-3 and -6 expression and enzyme activity in hen granulosa cell (2000), Biol. Reprod., 62, 589-598.
[Pirhonen 2001] Pirhonen, J.; Sareneva, T.; Julkunen, I.; Matikainen, S. Virus infection induces proteolytic processing of IL-18 in human macrophages via caspase-1 and caspase-3 activation (2001), Eur. J. Immunol., 31, 726-733.
[Tawa 2006] Tawa, P.; Giroux, A.; Grimm, E.; Han, Y.; Nicholson, D.W.; Xanthoudakis, S. Correlating the fractional inhibition of caspase-3 in NT2 cells with apoptotic markers using an active-caspase-3 enzyme-linked immunosorbent assay (2006), Anal. Biochem., 350, 32-40.
[Wang 2005] Wang, Z.Q.; Liao, J.; Diwu, Z. N-DEVD-N-morpholinecarbonyl-rhodamine 110: novel caspase-3 fluorogenic substrates for cell-based apoptosis assay (2005), Bioorg. Med. Chem. Lett., 15, 2335-2338.
[Zhang 2006] Zhang, Y.; Bhavnani, B.R. Glutamate-induced apoptosis in neuronal cells is mediated via caspase-dependent and independent mechanisms involving calpain and caspase-3 proteases as well as apoptosis inducing factor (AIF) and this process is inhibited by equine estrogens (2006), BMC Neurosci., 7, 49.
[Schlittenhardt 2005] Schlittenhardt, D.; Schmiedt, W.; Bonaterra, G.A.; Metz, J.; Kinscherf, R. Colocalization of oxidized low-density lipoprotein, caspase-3, cyclooxygenase-2, and macrophage migration inhibitory factor in arteriosclerotic human carotid arteries (2005), Cell Tissue Res., 322, 425-435.
[Weng 2005] Weng, C.; Li, Y.; Xu, D.; Shi, Y.; Tang, H. Specific cleavage of Mcl-1 by caspase-3 in tumor necrosis factor-related apoptosis-inducing ligand (TRAIL)-induced apoptosis in Jurkat leukemia T cells (2005), J. Biol. Chem., 280, 10491-10500.
[Clements 2005] Clements, K.M.; Burton-Wurster, N.; Nuttall, M.E.; Lust, G. Caspase-3/7 inhibition alters cell morphology in mitomycin-C treated chondrocytes (2005), J. Cell. Physiol., 205, 133-140.
[Sano 2004] Sano, J.; Oguma, K.; Kano, R.; Hasegawa, A. Characterization of canine caspase-3 (2004), J. Vet. Med. Sci., 66, 563-567.
[Denault 2007] Denault, J.B.; Eckelman, B.P.; Shin, H.; Pop, C.; Salvesen, G.S. Caspase 3 attenuates XIAP (X-linked inhibitor of apoptosis protein)-mediated inhibition of caspase 9 (2007), Biochem. J., 405, 11-19.
[Lu 2007] Lu, W.; Lee, H.K.; Xiang, C.; Finniss, S.; Brodie, C. The phosphorylation of tyrosine 332 is necessary for the caspase 3-dependent cleavage of PKCdelta and the regulation of cell apoptosis (2007), Cell. Signal., 19, 2165-2173.
[Song 2008] Song, J.J.; Lee, Y.J. Differential cleavage of Mst1 by caspase-7/-3 is responsible for TRAIL-induced activation of the MAPK superfamily (2008), Cell. Signal., 20, 892-906.
[Cen 2008] Cen, H.; Mao, F.; Aronchik, I.; Fuentes, R.J.; Firestone, G.L. DEVD-NucView488: a novel class of enzyme substrates for real-time detection of caspase-3 activity in live cells (2008), FASEB J., 22, 2243-2252.
[Kiang 2007] Kiang, J.G.; Bowman, P.D.; Lu, X.; Li, Y.; Wu, B.W.; Loh, H.H.; Tsen, K.T.; Tsokos, G.C. Geldanamycin inhibits hemorrhage-induced increases in caspase-3 activity: role of inducible nitric oxide synthase (2007), J. Appl. Physiol., 103, 1045-1055.
[Voss 2007] Voss, O.H.; Batra, S.; Kolattukudy, S.J.; Gonzalez-Mejia, M.E.; Smith, J.B.; Doseff, A.I. Binding of caspase-3 prodomain to heat shock protein 27 regulates monocyte apoptosis by inhibiting caspase-3 proteolytic activation (2007), J. Biol. Chem., 282, 25088-25099.
[Hote 2007] Hote, P.T.; Sahoo, R.; Jani, T.S.; Ghare, S.S.; Chen, T.; Joshi-Barve, S.; McClain, C.J.; Barve, S.S. Ethanol inhibits methionine adenosyltransferase II activity and S-adenosylmethionine biosynthesis and enhances caspase-3-dependent cell death in T lymphocytes: relevance to alcohol-induced immunosuppression (2007), J. Nutr. Biochem., 19, 384-391.
[Vandaele 2007] Vandaele, L.; Mateusen, B.; Maes, D.G.; de Kruif, A.; Van Soom, A. Temporal detection of caspase-3 and -7 in bovine in vitro produced embryos of different developmental capacity (2007), Reproduction, 133, 709-718.
[Wang 2007] Wang, C.; Wu, X.; Chen, M.; Duan, W.; Sun, L.; Yan, M.; Zhang, L. Emodin induces apoptosis through caspase 3-dependent pathway in HK-2 cells (2007), Toxicology, 231, 120-128.
[Andersen 2009] Andersen, A.D.; Poulsen, K.A.; Lambert, I.H.; Pedersen, S.F. HL-1 mouse cardiomyocyte injury and death after simulated ischemia and reperfusion: roles of pH, Ca2+-independent phospholipase A2, and Na+/H+ exchange (2009), Am. J. Physiol. Cell Physiol., 296, C1277-C1242.
[Valanne 2008] Valanne, A.; Malmi, P.; Appelblom, H.; Niemelae, P.; Soukka, T. A dual-step fluorescence resonance energy transfer-based quenching assay for screening of caspase-3 inhibitors (2008), Anal. Biochem., 375, 71-81.
[Johnke 2009] Johnke, R.M.; Smith, E.S.; Cariveau, M.J.; Evans, M.J.; Kilburn, J.M.; Bakken, N.T.; Nangami, G.N. Radioprotection of murine gastrointestinal epithelium by interleukin-1alpha involves down-regulation of the apoptotic response (2009), Anticancer Res., 28, 3601-3607.
[Cheah 2009] Cheah, Y.H.; Nordin, F.J.; Tee, T.T.; Azimahtol, H.L.; Abdullah, N.R.; Ismail, Z. Antiproliferative property and apoptotic effect of xanthorrhizol on MDA-MB-231 breast cancer cells (2009), Anticancer Res., 28, 3677-3689.
[Ideo 2009] Ideo, A.; Hashimoto, K.; Shimada, J.; Kawase, M.; Sakagami, H. Type of cell death induced by alpha-trifluoromethyl acyloins in oral squamous cell carcinoma (2009), Anticancer Res., 29, 175-181.
[Calafat 2009] Calafat, M.; Larocca, L.; Roca, V.; Hauk, V.; Pregi, N.; Nesse, A.; Perez Leiros, C. Vasoactive intestinal peptide inhibits tumor necrosis factor-alpha-induced apoptotic events in acinar cells from non-obese diabetic mice submandibular glands (2009), Arthritis Res. Ther., 11, R53.
[Sakai 2008] Sakai, J.; Yoshimori, A.; Nose, Y.; Mizoroki, A.; Okita, N.; Takasawa, R.; Tanuma, S. Structure-based discovery of a novel non-peptidic small molecular inhibitor of caspase-3 (2008), Bioorg. Med. Chem., 16, 4854-4859.
[Cao 2009] Cao, X.H.; Liao, Z.Y.; Wang, C.L.; Cai, P.; Yang, W.Y.; Lu, M.F.; Huang, G.W. Purification and antitumour activity of a lipopeptide biosurfactant produced by Bacillus natto TK-1 (2009), Biotechnol. Appl. Biochem., 52, 97-106.
[Dorai 2009] Dorai, H.; Kyung, Y.S.; Ellis, D.; Kinney, C.; Lin, C.; Jan, D.; Moore, G.; Betenbaugh, M.J. Expression of anti-apoptosis genes alters lactate metabolism of chinese hamster ovary cells in culture (2009), Biotechnol. Bioeng., 103, 592-608.
[van Raam 2008] van Raam, B.J.; Drewniak, A.; Groenewold, V.; van den Berg, T.K.; Kuijpers, T.W. Granulocyte colony-stimulating factor delays neutrophil apoptosis by inhibition of calpains upstream of caspase-3 (2008), Blood, 112, 2046-2054.
[Goebel 2009] Goebel, D.J. Selective blockade of CaMKII-alpha inhibits NMDA-induced caspase-3-dependent cell death but does not arrest PARP-1 activation or loss of plasma membrane selectivity in rat retinal neurons (2009), Brain Res., 1256, 190-204.
[Azab 2009] Azab, S.S.; Salama, S.A.; Abdel-Naim, A.B.; Khalifa, A.E.; El-Demerdash, E.; Al-Hendy, A. 2-Methoxyestradiol and multidrug resistance: can 2-methoxyestradiol chemosensitize resistant breast cancer cells? (2009), Breast Cancer Res. Treat., 113, 9-19.
[Arisan 2009] Arisan, E.D.; Kutuk, O.; Tezil, T.; Bodur, C.; Telci, D.; Basaga, H. Small inhibitor of Bcl-2, HA14-1, selectively enhanced the apoptotic effect of cisplatin by modulating Bcl-2 family members in MDA-MB-231 breast cancer cells (2009), Breast Cancer Res. Treat., 119, 271-281.
[Jiang 2009] Jiang, W.; Zhu, Z.; Thompson, H.J. Effects of physical activity and restricted energy intake on chemically induced mammary carcinogenesis (2009), Cancer Prev. Res. (Phila.), 2, 338-344.
[Chan 2009] Chan, Q.K.; Ngan, H.Y.; Ip, P.P.; Liu, V.W.; Xue, W.C.; Cheung, A.N. Tumor suppressor effect of follistatin-like 1 in ovarian and endometrial carcinogenesis: a differential expression and functional analysis (2009), Carcinogenesis, 30, 114-121.
[Danielisova 2009] Danielisova, V.; Gottlieb, M.; Nemethova, M.; Krav?ukova, P.; Domorakova, I.; Mechirova, E.; Burda, J. Bradykinin postconditioning protects pyramidal CA1 neurons against delayed neuronal death in rat hippocampus (2009), Cell. Mol. Neurobiol., 29, 871-878.
[Meier 2008] Meier, M.; Nitschke, M.; Hocke, C.; Kramer, J.; Jabs, W.; Steinhoff, J.; Schutt, M. Insulin inhibits caspase-3 activity in human renal tubular epithelial cells via the PI3-kinase/Akt pathway (2008), Cell. Physiol. Biochem., 21, 279-286.
[Mustonen 2009] Mustonen, H.; Puolakkainen, P.; Kemppainen, E.; Kiviluoto, T.; Kivilaakso, E. Taurocholate potentiates ethanol-induced NF-kappaB activation and inhibits caspase-3 activity in cultured rat gastric mucosal cells (2009), Digest. Dis. Sci., 54, 928-936.
[Schrieber 2008] Schrieber, S.J.; Wen, Z.; Vourvahis, M.; Smith, P.C.; Fried, M.W.; Kashuba, A.D.; Hawke, R.L. The pharmacokinetics of silymarin is altered in patients with hepatitis C virus and nonalcoholic fatty liver disease and correlates with plasma caspase-3/7 activity (2008), Drug Metab. Dispos., 36, 1909-1916.
[Casely-Hayford 2009] Casely-Hayford, M.A.; Nicholas, S.A.; Sumbayev, V.V. Azinomycin epoxide induces activation of apoptosis signal-regulating kinase 1 (ASK1) and caspase 3 in a HIF-1alpha-independent manner in human leukaemia myeloid macrophages (2009), Eur. J. Pharmacol., 602, 262-267.
[Jen 2009] Jen, C.Y.; Lin, C.Y.; Leu, S.F.; Huang, B.M. Cordycepin induced MA-10 mouse Leydig tumor cell apoptosis through caspase-9 pathway (2009), Evid. Based. Complement Alternat. Med., 2009, 1-10.
[Bogazzi 2009] Bogazzi, F.; Ultimieri, F.; Raggi, F.; Russo, D.; Lombardi, M.; Cosci, C.; Brogioni, S.; Gasperi, M.; Bartalena, L.; Martino, E. Reduced colonic apoptosis in mice overexpressing bovine growth hormone occurs through changes in several kinase pathways (2009), Growth Horm. IGF Res., 19, 432-441.
[Epple 2009] Epple, H.J.; Schneider, T.; Troeger, H.; Kunkel, D.; Allers, K.; Moos, V.; Amasheh, M.; Loddenkemper, C.; Fromm, M.; Zeitz, M.; Schulzke, J.D. Impairment of the intestinal barrier is evident in untreated but absent in suppressively treated HIV-infected patients (2009), Gut, 58, 220-227.
[Chen 2009a] Chen, N.; Gong, J.; Chen, X.; Meng, W.; Huang, Y.; Zhao, F.; Wang, L.; Zhou, Q. Caspases and inhibitor of apoptosis proteins in cutaneous and mucosal melanoma: expression profile and clinicopathologic significance (2009), Hum. Pathol., 40, 950-956.
[Jin 2009] Jin, D.; Ojcius, D.M.; Sun, D.; Dong, H.; Luo, Y.; Mao, Y.; Yan, J. Leptospira interrogans induces apoptosis in macrophages via caspase-8- and caspase-3-dependent pathways (2009), Infect. Immun., 77, 799-809.
[Bairey 2009] Bairey, O.; Vanichkin, A.; Shpilberg, O. Arsenic-trioxide-induced apoptosis of chronic lymphocytic leukemia cells (2009), Int. J. Lab. Hematol., 32, e77-85.
[Harikumar 2009] Harikumar, K.B.; Kuttan, G.; Kuttan, R. Phyllanthus amarus inhibits cell growth and induces apoptosis in Dalton's lymphoma ascites cells through activation of caspase 3 and down regulation of bcl-2 (2009), Integr. Cancer Ther., 8, 190-194.
[Huang 2008b] Huang, H.S.; Lee, E.Y. Protein phosphatase-1 inhibitor-3 is an in vivo target of caspase-3 and participates in the apoptotic response (2008), J. Biol. Chem., 283, 18135-18146.
[Butkinaree 2008] Butkinaree, C.; Cheung, W.D.; Park, S.; Park, K.; Barber, M.; Hart, G.W. Characterization of beta-N-acetylglucosaminidase cleavage by caspase-3 during apoptosis (2008), J. Biol. Chem., 283, 23557-23566.
[Anathy 2009] Anathy, V.; Aesif, S.W.; Guala, A.S.; Havermans, M.; Reynaert, N.L.; Ho, Y.S.; Budd, R.C.; Janssen-Heininger, Y.M. Redox amplification of apoptosis by caspase-dependent cleavage of glutaredoxin 1 and S-glutathionylation of Fas (2009), J. Cell Biol., 184, 241-252.
[Frydrych 2008] Frydrych, I.; Mlejnek, P. Serine protease inhibitors N-alpha-tosyl-L-lysinyl-chloromethylketone (TLCK) and N-tosyl-L-phenylalaninyl-chloromethylketone (TPCK) do not inhibit caspase-3 and caspase-7 processing in cells exposed to pro-apoptotic inducing stimuli (2008), J. Cell. Biochem., 105, 1501-1506.
[Alam 2009] Alam, M.M.; Mohammad, A.A.; Shuaib, U.; Wang, C.; Ghani, U.; Schwindt, B.; Todd, K.G.; Shuaib, A. Homocysteine reduces endothelial progenitor cells in stroke patients through apoptosis (2009), J. Cereb. Blood Flow Metab., 29, 157-165.
[Hsiao 2009] Hsiao, Y.P.; Huang, H.L.; Lai, W.W.; Chung, J.G.; Yang, J.H. Antiproliferative effects of lactic acid via the induction of apoptosis and cell cycle arrest in a human keratinocyte cell line (HaCaT) (2009), J. Dermatol. Sci., 54, 175-184.
[Barry 2009] Barry, G.M.; Breakwell, L.; Fragkoudis, R.; Attarzadeh-Yazdi, G.; Rodriguez-Andres, J.; Kohl, A.; Fazakerley, J.K. PKR acts early in infection to suppress Semliki Forest virus production and strongly enhances the type-I interferon response (2009), J. Gen. Virol., 90, 1382-1391.
[Delloye-Bourgeois 2009] Delloye-Bourgeois, C.; Brambilla, E.; Coissieux, M.M.; Guenebeaud, C.; Pedeux, R.; Firlej, V.; Cabon, F.; Brambilla, C.; Mehlen, P.; Bernet, A. Interference with netrin-1 and tumor cell death in non-small cell lung cancer (2009), J. Natl. Cancer Inst., 101, 237-247.
[Kalm 2009] Kalm, M.; Lannering, B.; Bjoerk-Eriksson, T.; Blomgren, K. Irradiation-induced loss of microglia in the young brain (2009), J. Neuroimmunol., 206, 70-75.
[Shimmyo 2008] Shimmyo, Y.; Kihara, T.; Akaike, A.; Niidome, T.; Sugimoto, H. Three distinct neuroprotective functions of myricetin against glutamate-induced neuronal cell death: involvement of direct inhibition of caspase-3 (2008), J. Neurosci. Res., 86, 1836-1845.
[Camelo 2009] Camelo, S.; Lajavardi, L.; Bochot, A.; Goldenberg, B.; Naud, M.C.; Brunel, N.; Lescure, B.; Klein, C.; Fattal, E.; Behar-Cohen, F.; de Kozak, Y. Protective effect of intravitreal injection of vasoactive intestinal peptide-loaded liposomes on experimental autoimmune uveoretinitis (2009), J. Ocul. Pharmacol. Ther., 25, 9-21.
[Caballero 2009] Caballero, B.; Vega-Naredo, I.; Sierra, V.; Huidobro-Fernandez, C.; Soria-Valles, C.; De Gonzalo-Calvo, D.; Tolivia, D.; Pallas, M.; Camins, A.; Rodriguez-Colunga, M.J.; Coto-Montes, A. Melatonin alters cell death processes in response to age-related oxidative stress in the brain of senescence-accelerated mice (2009), J. Pineal Res., 46, 106-114.
[Shen 2008] Shen, L.; Zeng, S.; Chen, J.; Zhong, M.; Yang, H.; Yao, R.; Shen, H. E1A inhibits the proliferation of human cervical cancer cells (HeLa cells) by apoptosis induction through activation of HER-2/Neu/caspase-3 pathway (2008), Med. Oncol., 25, 222-228.
[Cheng 2009] Cheng, G.; Zhu, L.; Mahato, R.I. Caspase-3 gene silencing for inhibiting apoptosis in insulinoma cells and human islets (2009), Mol. Pharm., 5, 1093-1102.
[Chen 2009b] Chen, Y.W.; Lin, G.J.; Chia, W.T.; Lin, C.K.; Chuang, Y.P.; Sytwu, H.K. Triptolide exerts anti-tumor effect on oral cancer and KB cells in vitro and in vivo (2009), Oral Oncol., 45, 562-568.
[Azuma 2009] Azuma, H.; Yoshida, Y.; Paul, D.; Shinoda, S.; Tsukube, H.; Nagasaki, T. Cytochrome c-binding "proteo-dendrimers" as new types of apoptosis inhibitors working in HeLa cell systems (2009), Org. Biomol. Chem., 7, 1700-1704.
[Bondarava 2009] Bondarava, M.; Li, T.; Endl, E.; Wehner, F. alpha-ENaC is a functional element of the hypertonicity-induced cation channel in HepG2 cells and it mediates proliferation (2009), Pflugers Arch., 458, 675-687.
[Bae 2009] Bae, K.H.; Moon, C.W.; Lee, Y.; Park, T.G. Intracellular delivery of heparin complexed with chitosan-g-poly(ethylene glycol) for inducing apoptosis (2009), Pharm. Res., 26, 93-100.
[Bhutia 2009] Bhutia, S.K.; Mallick, S.K.; Maiti, S.; Maiti, T.K. Inhibitory effect of Abrus abrin-derived peptide fraction against Daltons lymphoma ascites model (2009), Phytomedicine, 16, 377-385.
[Kim 2008] Kim, K.W.; Moretti, L.; Lu, B. M867, a novel selective inhibitor of caspase-3 enhances cell death and extends tumor growth delay in irradiated lung cancer models (2008), PLoS ONE, 3, e2275.
[Stegh 2008] Stegh, A.H.; Kesari, S.; Mahoney, J.E.; Jenq, H.T.; Forloney, K.L.; Protopopov, A.; Louis, D.N.; Chin, L.; DePinho, R.A. Bcl2L12-mediated inhibition of effector caspase-3 and caspase-7 via distinct mechanisms in glioblastoma (2008), Proc. Natl. Acad. Sci. USA, 105, 10703-10708.
[Guerleyen 2009] Guerleyen, H.; Christiansen, H.; Tello, K.; Dudas, J.; Hermann, R.M.; Rave-Fraenk, M.; Hess, C.F.; Ramadori, G.; Saile, B. Irradiation leads to sensitization of hepatocytes to TNF-alpha-mediated apoptosis by upregulation of IkappaB expression (2009), Radiat. Environ. Biophys., 48, 85-94.
[Teschendorf 2008] Teschendorf, P.; Vogel, P.; Wippel, A.; Krumnikl, J.J.; Spoehr, F.; Boettiger, B.W.; Popp, E. The effect of intracerebroventricular application of the caspase-3 inhibitor zDEVD-FMK on neurological outcome and neuronal cell death after global cerebral ischaemia due to cardiac arrest in rats (2008), Resuscitation, 78, 85-91.
[Coiras 2008] Coiras, M.; Lopez-Huertas, M.R.; Mateos, E.; Alcami, J. Caspase-3-mediated cleavage of p65/RelA results in a carboxy-terminal fragment that inhibits IkappaBalpha and enhances HIV-1 replication in human T lymphocytes (2008), Retrovirology, 5, 109.
[Chang 2009] Chang, C.H.; Yu, F.Y.; Wang, L.T.; Lin, Y.S.; Liu, B.H. Activation of ERK and JNK signaling pathways by mycotoxin citrinin in human cells (2009), Toxicol. Appl. Pharmacol., 237, 281-287.
[Dia 2010] Dia, V.P.; Mejia, E.G. Lunasin promotes apoptosis in human colon cancer cells by mitochondrial pathway activation and induction of nuclear clusterin expression (2010), Cancer Lett., 295, 44-53.
[Fouad 2010] Fouad, A.A.; Al-Sultan, A.I.; Yacoubi, M.T.; Gomaa, W. Ameliorative effects of telmisartan in diabetic rats with indomethacin-induced gastric ulceration (2010), Eur. J. Pharmacol., 637, 162-170.
[Aghazadeh 2011] Aghazadeh, S.; Amini, R.; Yazdanparast, R.; Ghaffari, S.H. Anti-apoptotic and anti-inflammatory effects of Silybum marianum in treatment of experimental steatohepatitis (2011), Exp. Toxicol. Pathol., 63, 569-574.
[Bagchi 2010] Bagchi, P.; Dutta, D.; Chattopadhyay, S.; Mukherjee, A.; Halder, U.C.; Sarkar, S.; Kobayashi, N.; Komoto, S.; Taniguchi, K.; Chawla-Sarkar, M. Rotavirus nonstructural protein 1 suppresses virus-induced cellular apoptosis to acilitate viral growth by activating the cell survival pathways during early stages of infection (2010), J. Virol., 84, 6834-6845.
[Chok 2010] Chok, M.K.; Conti, M.; Almolki, A.; Ferlicot, S.; Loric, S.; Duerrbach, A.; Benoit, G.; Droupy, S.; Eschwege, P. Renoprotective potency of amifostine in rat renal ischaemia-reperfusion (2010), Nephrol. Dial. Transplant., 25, 3845-3851.
[Glazer 2010] Glazer, E.S.; Kaluarachchi, W.D.; Massey, K.L.; Zhu, C.; Curley, S.A. Bioengineered arginase I increases caspase-3 expression of hepatocellular and pancreatic carcinoma cells despite induction of argininosuccinate synthetase-1 (2010), Surgery, 148, 310-318.
[Fan 2010] Fan, L.L.; Sun, G.P.; Wei, W.; Wang, Z.G.; Ge, L.; Fu, W.Z.; Wang, H. Melatonin and doxorubicin synergistically induce cell apoptosis in human hepatoma cell lines (2010), World J. Gastroenterol., 16, 1473-1481.
[Wu 2011] Wu, Y.; Wang, D.; Wang, X.; Wang, Y.; Ren, F.; Chang, D.; Chang, Z.; Jia, B. Caspase 3 is activated through caspase 8 instead of caspase 9 during H2O2-induced apoptosis in HeLa cells (2011), Cell. Physiol. Biochem., 27, 539-546.
[Edelmann 2011] Edelmann, B.; Bertsch, U.; Tchikov, V.; Winoto-Morbach, S.; Perrotta, C.; Jakob, M.; Adam-Klages, S.; Kabelitz, D.; Schuetze, S. Caspase-8 and caspase-7 sequentially mediate proteolytic activation of acid sphingomyelinase in TNF-R1 receptosomes (2011), EMBO J., 30, 379-394.
[Li 2011] Li, M.; Ding, Y.; Mu, Y.; Ao, J.; Chen, X. Molecular cloning and characterization of caspase-3 in large yellow croaker (Pseudosciaena crocea) (2011), Fish Shellfish Immunol., 30, 910-916.
[Wang 2010b] Wang, X.H.; Zhang, L.; Mitch, W.E.; LeDoux, J.M.; Hu, J.; Du, J. Caspase-3 cleaves specific 19 S proteasome subunits in skeletal muscle stimulating proteasome activity (2010), J. Biol. Chem., 285, 21249-21257.
[Nakatsumi 2010] Nakatsumi, H.; Yonehara, S. Identification of functional regions defining different activity in caspase-3 and caspase-7 within cells (2010), J. Biol. Chem., 285, 25418-25425.
[Du 2012] Du, R.H.; Cui, J.T.; Wang, T.; Zhang, A.H.; Tan, R.X. Trichothecin induces apoptosis of HepG2 cells via caspase-9 mediated activation of the mitochondrial death pathway (2012), Toxicon, 59, 143-150.
[Vickers 2014] Vickers, C.J.; Gonzalez-Paez, G.E.; Wolan, D.W. Discovery of a highly selective caspase-3 substrate for imaging live cells (2014), ACS Chem. Biol., 9, 2199-2203.
[Talebizadeh 2015] Talebizadeh, N.; Yu, Z.; Kronschlaeger, M.; Hallboeoek, F.; Soederberg, P. Specific spatial distribution of caspase-3 in normal lenses (2015), Acta Ophthalmol., 93, 289-292.
[Kuboki 2015] Kuboki, M.; Ito, A.; Simizu, S.; Umezawa, K. Activation of apoptosis by caspase-3-dependent specific RelB cleavage in anticancer agent-treated cancer cells: involvement of positive feedback mechanism (2015), Biochem. Biophys. Res. Commun., 456, 810-814.
[Vickers 2013] Vickers, C.J.; Gonzalez-Paez, G.E.; Wolan, D.W. Selective detection and inhibition of active caspase-3 in cells with optimized peptides (2013), J. Am. Chem. Soc., 135, 12869-12876.
[Yun 2014] Yun, N.; Lee, Y.M.; Kim, C.; Shibayama, H.; Tanimura, A.; Hamanaka, Y.; Kanakura, Y.; Park, I.S.; Jo, A.; Shin, J.H.; Ju, C.; Kim, W.K.; Oh, Y.J. Anamorsin, a novel caspase-3 substrate in neurodegeneration (2014), J. Biol. Chem., 289, 22183-22195.
[Fernandez 2015] Fernandez, M.B.; Daleo, G.R.; Guevara, M.G. Isolation and characterization of a Solanum tuberosum subtilisin-like protein with caspase-3 activity (StSBTc-3) (2015), Plant Physiol. Biochem., 86, 137-146.
[Xu 2016] Xu, J.; Jiang, S.; Li, Y.; Li, M.; Cheng, Q.; Zhao, D.; Yang, B.; Jia, Z.; Wang, L.; Song, L. Caspase-3 serves as an intracellular immune receptor specific for lipopolysaccharide in oyster Crassostrea gigas (2016), Dev. Comp. Immunol., 61, 1-12 .
[Sun 2017] Sun, S.; Xuan, F.; Fu, H.; Zhu, J.; Ge, X.; Wu, X. Molecular cloning, characterization and expression analysis of caspase-3 from the oriental river prawn, Macrobrachium nipponense when exposed to acute hypoxia and reoxygenation (2017), Fish Shellfish Immunol., 62, 291-302 .
[Lin 2017] Lin, B.; Zhu, M.; Wang, W.; Li, W.; Dong, X.; Chen, Y.; Lu, Y.; Guo, J.; Li, M. Structural basis for alpha fetoprotein-mediated inhibition of caspase-3 activity in hepatocellular carcinoma cells (2017), Int. J. Cancer, 141, 1413-1421 .
[Dick 2015] Dick, S.A.; Chang, N.C.; Dumont, N.A.; Bell, R.A.; Putinski, C.; Kawabe, Y.; Litchfield, D.W.; Rudnicki, M.A.; Megeney, L.A. Caspase 3 cleavage of Pax7 inhibits self-renewal of satellite cells (2015), Proc. Natl. Acad. Sci. USA, 112, E5246-E5252 .